GLYCTK (Homo sapiens): relations recorded in PathBank
The pairs below are inferred automatically from reactions and complexes. Any citations are for those, not for the pair itself.

GLYCTK catalyses a step that follows the step catalysed by BPGM; PGAM1; PGAM2; PGM2L1.
GLYCTK catalyses a step that precedes the step catalysed by BPGM [PMID 21045285]; PANK1; PGAM1 [PMID 2543188]; PGAM2 [PMID 2543188]; PGK1 [PMID 18463139].